Equation: L-asparaginyl-[ankyrin-repeat domain protein] + 2-oxoglutarate + O2 = (3S)-3-hydroxy-L-asparaginyl-[ankyrin-repeat domain protein] + succinate + CO2
Left side:
- L-asparaginyl-[ankyrin-repeat domain protein]: GENERIC:13838; reactive part L-asparagine residue (CHEBI:50347)
- 2-oxoglutarate [2-oxoglutarate(2−)]: CHEBI:16810; formula C5H4O5, charge -2; SMILES O=C([O-])CCC(=O)C(=O)[O-]
- O2 [dioxygen]: CHEBI:15379; formula O2, charge 0; SMILES O=O
Right side:
- (3S)-3-hydroxy-L-asparaginyl-[ankyrin-repeat domain protein]: GENERIC:13839; reactive part (3S)-3-hydroxy-L-asparagine residue (CHEBI:138107)
- succinate [succinate(2−)]: CHEBI:30031; formula C4H4O4, charge -2; SMILES O=C([O-])CCC(=O)[O-]
- CO2 [carbon dioxide]: CHEBI:16526; formula CO2, charge 0; SMILES O=C=O
Reaction SMILES (left to right): *N[C@@H](CC(N)=O)C(*)=O.O=C([O-])CCC(=O)C(=O)[O-].O=O>>*N[C@H](C(*)=O)[C@H](O)C(N)=O.O=C([O-])CCC(=O)[O-].O=C=O
Status: approved, chemically balanced.
Specific form of: L-asparaginyl-[protein] + 2-oxoglutarate + O2 = (3S)-3-hydroxy-L-asparaginyl-[protein] + succinate + CO2 (RHEA:54260)

Enzymes curated in Swiss-Prot (3 proteins, 3 organisms):
- Homo sapiens (Human): HIF1AN (Q9NWT6; experimental; PMID:17003112, PMID:17573339, PMID:18299578, PMID:19245366, PMID:21177872)
- Danio rerio (Zebrafish) (Brachydanio rerio): hif1an (P59723)
- Mus musculus (Mouse): Hif1an (Q8BLR9)

Literature: PMID:17003112, PMID:18299578, PMID:17573339

Enzyme classification: EC 1.14.11.n4, ankyrin-repeat-histidine dioxagenase
Gene Ontology function: GO:0036140 [protein]-asparagine 3-dioxygenase activity
Rhea entry RHEA:54272.
